Kinetic measurements of one enzymatic reaction
Fenneropenaeus chinensis: arginine kinase (EC 2.7.3.3), Q4KY22. Source: Implications of the role of reactive cystein in arginine kinase: reactivation kinetics of 5,5`-dithiobis-(2-nitrobenzoic acid)-modified arginine kinase reactivated by dithiothreitol (PMID 15063791).
  forward direction; tissue tail muscle; activated by 1,4-Dithiothreitol
Frankliniella occidentalis: arginine kinase (EC 2.7.3.3).
  forward direction; rate law Michaelis-Menten; recombinant; pH 7.5, 30 °C; concentration(ATP) 0.0009 M, kcat/Km(L-Arginine) 3760 M^-1 s^-1, kcat 6.74 ± 0.12 s^-1, Km(L-Arginine) 0.00179 M, concentration(L-Arginine) 0.0002 to 0.01 M, concentration(Mg2+) 0.02 M
Limulus polyphemus: arginine kinase (EC 2.7.3.3), P51541. Source: The role of phosphagen specificity loops in arginine kinase (PMID 14978299).
  reverse direction; inhibited by Phosphocreatine; rate law Michaelis-Menten; recombinant; pH 8, 25 °C; Km(ADP) 2.4e-05 ± 3e-06 M, Ki(Phosphocreatine) 0.08 ± 0.008 M, kcat 180 ± 24 s^-1, Km(L-Arginine phosphate) 0.00017 ± 2e-05 M
  reverse direction; inhibited by Phosphocreatine
  reverse direction
Metapenaeus ensis: arginine kinase (EC 2.7.3.3), B1PVZ9. Source: Cloning, expression, characterization and phylogenetic analysis of arginine kinase from greasyback shrimp (Metapenaeus ensis) (PMID 19341812).
  forward direction; tissue muscle
Torpedo californica: arginine kinase (EC 2.7.3.3). Source: The putative catalytic bases have, at most, an accessory role in the mechanism of arginine kinase (PMID 12732621).
  reverse direction; rate law Random Bi Bi; recombinant; 25 °C; Km(L-Arginine phosphate) 0.00063 ± 6e-05 M, concentration(ADP) 3e-05 to 0.00096 M, Km(ADP) 0.00012 ± 1e-05 M, Ki(L-Arginine phosphate) 0.0014 ± 0.0003 M, kcat 140 ± 8 s^-1, Ki(ADP) 0.00028 ± 6e-05 M, concentration(L-Arginine phosphate) 0.0002 to 0.0032 M
  reverse direction

Reaction: ATP + L-Arginine <-> ADP + L-Arginine phosphate (SABIO-RK)
Pathways: Arginine and proline metabolism
KEGG Reaction: R00554
MetaNetX Reaction: MNXR95943
Rhea Reaction: 22940
MetaCyc Reaction: ARGININE-KINASE-RXN